Curated chemical-gene interactions, Comparative Toxicogenomics Database
Organism: Ovis aries

The compound results in decreased activity of protein:
- PTGS2 (PMID 12163478)

Interactions in context:
- the compound inhibits the reaction [Aspirin results in decreased activity of PTGS1] (PMID 12398900)
- the compound inhibits the reaction [Indomethacin results in decreased activity of PTGS1] (PMID 12398900)

Compound: DuP 697 (MeSH C064874)
